queuine tRNA-ribosyltransferase
KEGG ortholog K00773
Symbol: tgt
EC: 2.4.2.29

## Reactions catalysed
  tRNA guanine + 7-Aminomethyl-7-carbaguanine <=> tRNA 7-aminomethyl-7-carbaguanine + Guanine (R10209)

## Functional classification
  KEGG Orthology (KO) > Brite Hierarchies > Protein families: genetic information processing > Transfer RNA biogenesis
  Enzymes > 2. Transferases > 2.4  Glycosyltransferases > 2.4.2  Pentosyltransferases > 2.4.2.29  tRNA-guanosine34 preQ1 transglycosylase
  Transfer RNA biogenesis > Prokaryotic type > tRNA modification factors > Other tRNA modification factors

## Genes in model organisms
  Escherichia coli K-12 MG1655: tgt
  Bacillus subtilis subsp. subtilis 168: tgt
  Pseudomonas aeruginosa PAO1: tgt
  Synechocystis sp. PCC 6803: tgt

## Cross-references
  COG: COG0343
  GO: 0008479

## References
  Reuter K et al. Structure and organization of Escherichia coli genes involved in biosynthesis of the deazaguanine derivative queuine, a nutrient factor for eukaryotes. J Bacteriol 173:2256-64 (1991) PMID:1706703
  Goodenough-Lashua DM and Garcia GA. tRNA-guanine transglycosylase from E. coli: a ping-pong kinetic mechanism is consistent with nucleophilic catalysis. Bioorg Chem 31:331-44 (2003) doi:10.1016/s0045-2068(03)00069-5
  Chen YC et al. Evolution of eukaryal tRNA-guanine transglycosylase: insight gained from the heterocyclic substrate recognition by the wild-type and mutant human and Escherichia coli tRNA-guanine transglycosylases. Nucleic Acids Res 39:2834-44 (2011) doi:10.1093/nar/gkq1188
